Ortholog: proprotein convertase subtilisin/kexin type 4
KEGG ortholog K08671
Symbol: PCSK4
EC: 3.4.21.-

## Functional classification
  KEGG Orthology (KO) > Brite Hierarchies > Protein families: metabolism > Peptidases and inhibitors
  KEGG Orthology (KO) > Brite Hierarchies > Protein families: genetic information processing > Chaperones and folding catalysts
  KEGG Orthology (KO) > Brite Hierarchies > Protein families: genetic information processing > Membrane trafficking
  Peptidases and inhibitors > Serine peptidases > Family S8: subtilisin family
  Chaperones and folding catalysts > Intramolecular chaperones > Subtilisin family
  Membrane trafficking > Exocytosis > Calcium ion-dependent exocytosis > Acrosomal exocytosis proteins

## Genes in model organisms
  Homo sapiens (human): PCSK4
  Mus musculus (house mouse): Pcsk4
  Rattus norvegicus (rat): Pcsk4

## References
  Qiu Q et al. Role of pro-IGF-II processing by proprotein convertase 4 in human placental development. Proc Natl Acad Sci U S A 102:11047-52 (2005) PMID:16040806
